MFAP4: pathway-derived functional interactions
Reactome functional interaction network. Organism: Homo sapiens.

MFAP4 is functionally linked, without direction, to [same complex, shared input] EFEMP1, EFEMP2, FBLN1, FBLN2, FBLN5, MFAP2, MFAP5.